Participants:
- eburicol: CHEBI:70315; formula C31H52O, charge 0; SMILES C=C(CC[C@@H](C)[C@H]1CC[C@@]2(C)C3=C(CC[C@]12C)[C@@]1(C)CC[C@H](O)C(C)(C)[C@@H]1CC3)C(C)C
- S-adenosyl-L-methionine [S-adenosyl-L-methionine zwitterion]: CHEBI:59789; formula C15H23N6O5S, charge 1; SMILES C[S+](CC[C@H]([NH3+])C(=O)[O-])C[C@H]1O[C@@H](n2cnc3c(N)ncnc32)[C@H](O)[C@@H]1O
- (24Z)-ethylidenelanosterol [pneumocysterol]: CHEBI:138589; formula C32H54O, charge 0; SMILES C/C=C(/CC[C@@H](C)[C@H]1CC[C@@]2(C)C3=C(CC[C@]12C)[C@@]1(C)CC[C@H](O)C(C)(C)[C@@H]1CC3)C(C)C
- S-adenosyl-L-homocysteine [S-adenosyl-L-homocysteine zwitterion]: CHEBI:57856; formula C14H20N6O5S, charge 0; SMILES Nc1ncnc2c1ncn2[C@@H]1O[C@H](CSCC[C@H]([NH3+])C(=O)[O-])[C@@H](O)[C@H]1O
- H(+) [hydron]: CHEBI:15378; formula H, charge 1; SMILES [H+]
Reaction SMILES (left to right): [H][C@@]12CCC3=C(CC[C@@]4(C)[C@@]3(C)CC[C@]4([H])[C@H](C)CCC(=C)C(C)C)[C@@]1(C)CC[C@H](O)C2(C)C.C[S+](CC[C@H]([NH3+])C(=O)[O-])C[C@H]1O[C@@H](N2C=NC3=C2N=CN=C3N)[C@H](O)[C@@H]1O>>[H][C@@]12CCC3=C(CC[C@@]4(C)[C@@]3(C)CC[C@]4([H])[C@H](C)CC/C(=C/C)C(C)C)[C@@]1(C)CC[C@H](O)C2(C)C.NC1=NC=NC2=C1N=CN2[C@@H]1O[C@H](CSCC[C@H]([NH3+])C(=O)[O-])[C@@H](O)[C@H]1O.[H+]
Status: approved, chemically balanced.

Enzymes curated in Swiss-Prot (1 proteins, 1 organisms):
- Pneumocystis carinii (strain B80) (Rat pneumocystis pneumonia agent) (Pneumocystis carinii f. sp. carinii): erg6, Sterol 24-C-methyltransferase (Q96WX4; experimental; PMID:11906033, PMID:12010494)

Literature: PMID:12010494, PMID:11906033

These participants make up RHEA:55088: eburicol + S-adenosyl-L-methionine = (24Z)-ethylidenelanosterol + S-adenosyl-L-homocysteine + H(+)
